Compound: D-Apiitol
KEGG compound C01569
Also called: 3-(Hydroxymethyl)erythritol

Properties
* Formula: C5H12O5
* Exact mass: 152.0685
* Mol weight: 152.15

Reactions
* D-Apiitol + NAD+ <=> D-Apiose + NADH + H+ (R03577, EC 1.1.1.114)

Cross-references
* CAS: 10592-17-3
* PubChem: 4726
* ChEBI: 17702
* J-GLOBAL: J2.680.737I
